Organism: Shigella boydii serotype 18 (strain CDC 3083-94 / BS512)

Sub-pathway: glycine from L-serine
Step 1 of 1: Serine hydroxymethyltransferase, gene glyA (SbBS512_E2916), UniProt B2TXW4, EC 2.1.2.1
  (6R)-5,10-methylene-5,6,7,8-tetrahydrofolate + glycine + H2O = (6S)-5,6,7,8-tetrahydrofolate + L-serine [RHEA:15481]
  Cofactors: pyridoxal 5'-phosphate
  Location: Cytoplasm
  Function: Catalyzes the reversible interconversion of serine and glycine with tetrahydrofolate (THF) serving as the one-carbon carrier. This reaction serves as the major source of one-carbon groups required for the biosynthesis of purines, thymidylate, methionine, and other important biomolecules. Also exhibits THF-independent aldolase activity toward beta-hydroxyamino acids, producing glycine and aldehydes, via a retro-aldol mechanism.
  Evidence for the pathway: by sequence model

Pathway: glycine biosynthesis (amino-acid biosynthesis) in Shigella boydii serotype 18 (strain CDC 3083-94 / BS512).
